MIR3667 (Homo sapiens): relations recorded in Comparative Toxicogenomics Database

MIR3667 is affected by paraquat [PMID 28619522]; sodium arsenite [PMID 28972549].